Disc1-Grb2-Kif5a complex
Rattus norvegicus, CORUM

The authors suggest that DISC1 is required for NT-3-induced axon elongation and ERK activation at the distal part of axons by recruiting Grb2 to axonal tips.

Functions: intracellular protein transport; protein targeting; axis elongation
Disease: DISC1 is involved in Schizophrenia.
Cell line: hippocampal neurons
Purification: coimmunoprecipitation
Reference: PMID 17202467

Subunits (3):
- Disc1 (DISC1 scaffold protein): Disrupted in schizophrenia 1 homolog
- Grb2 (growth factor receptor bound protein 2): Growth factor receptor-bound protein 2
- Kif5a (kinesin family member 5A): Kinesin heavy chain isoform 5A
